# Suxamethonium chloride hydrate (JP19)
KEGG drug D02275
Also called: Suxamethonium chloride dihydrate; Succin (TN)

## Properties
Formula: C14H30N2O4. 2H2O. 2Cl
Exact mass: 396.1794
Mol weight: 397.33

## Efficacy
Muscle relaxant

## Targets
CHRN (muscle type)

## Pathways of the targets
Neuroactive ligand-receptor interaction (hsa04080)

## Class
Musculo-skeletal system agent
DG02029  Muscle relaxant
DG01696  Peripherally-acting muscle relaxant
DG01742  Quaternary ammonium compound type muscle relaxant

## Classification
Anatomical Therapeutic Chemical (ATC) classification > M MUSCULO-SKELETAL SYSTEM > M03 MUSCLE RELAXANTS > M03A MUSCLE RELAXANTS, PERIPHERALLY ACTING AGENTS > M03AB Choline derivatives > M03AB01 Suxamethonium
Therapeutic category of drugs in Japan > 1  Agents affecting nervous system and sensory organs > 12  Agents affecting peripheral nervous system > 122  Skeletal muscle relaxants > 1224  Cholines
Drug groups > Musculo-skeletal system agent > DG02029  Muscle relaxant > DG01696  Peripherally-acting muscle relaxant > DG00768  Suxamethonium
Drug groups > Musculo-skeletal system agent > DG01742  Quaternary ammonium compound type muscle relaxant > DG00768  Suxamethonium
Target-based classification of drugs > Ion channels > Ligand-gated ion channels > Acetylcholine (nicotinic) > CHRN (muscle type)
Drugs listed in the Japanese Pharmacopoeia > Chemicals

## Comment
Choline derivative
Therapeutic category: 1224
ATC code: M03AB01
Chemical structure group: DG00768
Product (DG00768): D00766<US> D02275<JP>

## Cross-references
CAS: 6101-15-1
PubChem: 7849334
LigandBox: D02275
